interleukin6
Organism: Homo sapiens
Source: HGNC, functional category of intercellular communication
Parent category: ligand

Members (6):
CLCF1, CTF1, IL11, IL6, LIF, OSM